Participants:
- dexamethasone: CHEBI:41879; formula C22H29FO5, charge 0
- 9alpha-fluoro-11beta-hydroxy-16alpha-methylandrosta-1,4-diene-3,17-dione [9-Fluoro-11beta-hydroxy-16alpha-methylandrosta-1,4-diene-3,17-dione]: CHEBI:79665; formula C20H25FO3, charge 0
- glycolaldehyde: CHEBI:17071; formula C2H4O2, charge 0; SMILES O=CCO
Status: approved, chemically balanced.

Literature: PMID:31870912

These participants make up RHEA:87031: dexamethasone = 9alpha-fluoro-11beta-hydroxy-16alpha-methylandrosta-1,4-diene-3,17-dione + glycolaldehyde
